MNXR154179: reaction in the MetaNetX namespace

Reaction: PMF (MNXM01) [side 1] + 4-aminobenzoate-glutamate (MNXM1092497) [side 1] = PMF (MNXM01) [side 2] + 4-aminobenzoate-glutamate (MNXM1092497) [side 2]
Mass and charge balanced. Transport between compartments.
Compounds:
- PMF (MNXM01; mnx:PMF), H, charge 1, SMILES [H+]
- 4-aminobenzoate-glutamate (MNXM1092497; biggM:abg4)

The same reaction in each source database:
- BiGG ABG4t2: H+ [cytosol] + 4-aminobenzoate-glutamate [cytosol] = H+ [extracellular] + 4-aminobenzoate-glutamate [extracellular]
